TREM2 signalling pathways
Comprehensive investigation of multiple targets in the development of newer drugs for the Alzheimer's disease. Patil Ashwini, et al. Acta Pharm Sin B. 2025 Mar;15(3). PMC12069117, F21

TREM2 signalling pathways. TREM2 binds positively charged arginine residues in its extracellular domain (R+) to negatively charged lipid ligands. The protein kinase SRC tyrosine phosphorylates the TREM2-associated adaptor DAP12 upon ligand binding, recruiting the tyrosine protein kinase SYK. Signalling proteins include phospholipase C (PLC), lymphocyte cytosolic protein 2 (LCP2; also called as SLP76), protooncogene vav (VAV1), growth factor receptor-bound protein 2 (GRB2), and others. All of these pathways result in the stimulation of protein kinase C (PKC), activation of the RAS-ERK pathway, and actin remodelling. SYK also stimulates the PI3K–AKT signalling pathway and CBL, an E3 ubiquitin-protein ligase that inhibits the TREM2 signalling pathway. TREM2 is also linked to DAP10, a PI3K attractant and activator. TREM2 is released from the cell surface by secretase, disintegrin, and metalloproteinase domain-containing protein 10 (ADAM10) (sTREM2)183. Reprinted with the permission from Ref. 183. Copyright © 2016 Macmillan Publishers Limited

Possible Homo sapiens genes, matched automatically to the figure's text: TREM2, ADAM10, LAT, LAT2, LCP2, SRC, VAV1, GRB2, SOS2, SYK, CBL
